MNXR168508: reaction in the MetaNetX namespace

Reaction: 1-heptadecanoyl-sn-glycero-3-phosphate (MNXM1103745) + octadecanoyl-CoA (MNXM1104352) = 1-heptadecanoyl-2-octadecanoyl-sn-glycero-3-phosphate (MNXM66540) + CoA (MNXM727276)
Mass and charge balanced.

The same reaction in each source database:
- Rhea 44392: 1-heptadecanoyl-sn-glycero-3-phosphate + octadecanoyl-CoA = 1-heptadecanoyl-2-octadecanoyl-sn-glycero-3-phosphate + CoA
